Malonyl-CoA biosynthesis in Xanthomonas oryzae pv. oryzae (strain KACC10331 / KXO85)

Class: Lipid metabolism

Sub-pathway: malonyl-CoA from acetyl-CoA
Step 1 of 1: Acetyl-coenzyme A carboxylase carboxyl transferase subunit alpha, gene accA (XOO1961), UniProt Q5H1F6, EC 2.1.3.15
  N(6)-carboxybiotinyl-L-lysyl-[protein] + acetyl-CoA = N(6)-biotinyl-L-lysyl-[protein] + malonyl-CoA [RHEA:54728]
  Location: Cytoplasm
  Function: Component of the acetyl coenzyme A carboxylase (ACC) complex. First, biotin carboxylase catalyzes the carboxylation of biotin on its carrier protein (BCCP) and then the CO(2) group is transferred by the carboxyltransferase to acetyl-CoA to form malonyl-CoA.
  Evidence for the pathway: by sequence model
Step 1 of 1: Acetyl-coenzyme A carboxylase carboxyl transferase subunit beta, gene accD (XOO3250), UniProt Q5GXR7, EC 2.1.3.15
  N(6)-carboxybiotinyl-L-lysyl-[protein] + acetyl-CoA = N(6)-biotinyl-L-lysyl-[protein] + malonyl-CoA [RHEA:54728]
  Cofactors: Zn(2+)
  Location: Cytoplasm
  Function: Component of the acetyl coenzyme A carboxylase (ACC) complex. Biotin carboxylase (BC) catalyzes the carboxylation of biotin on its carrier protein (BCCP) and then the CO(2) group is transferred by the transcarboxylase to acetyl-CoA to form malonyl-CoA.
  Evidence for the pathway: by sequence model
